Text mining of the figure suggests these Homo sapiens genes: CRH, BDNF, NPY, POMC, AGRP, ARC, CNTF

Caption: Neurotrophin Regulation of Energy Balance in the Adult CNS and PNS. This diagram summarizes the effects of peripherally administered CNTF (Axokine), and centrally as well as peripherally administered BDNF (black arrows), on adult CNS and sympathetic circuits that control energy intake and expenditure. Administration of BDNF or BDNF-transducing viruses to the PVN and other hypothalamic regions increases sympathetic outflow pathway activity, resulting in increased energy expenditure and decreased feeding, as discussed in this mini-review. CRH pathways (white arrow) integrate these BDNF signals with those from the HPA axis to modulate energy balance. Circulating CNTF has been shown to directly effect peripheral metabolic activity, and in the CNS, to regulate the neurogenesis of critical leptin-responsive, POMC- and NPY/AgRP-containing neurons in hypothalamic circuits that regulate feeding and energy homeostasis.
Paper: Role of Neurotrophins in the Development and Function of Neural Circuits that Regulate Energy Homeostasis. Samira Fargali, et al. J Mol Neurosci. ;48(3):654-659. PMC3480664, F1
Pathway figure: Neurotrophin Regulation of Energy Balance in the Adult CNS and PNS
